Curated chemical-gene interactions, Comparative Toxicogenomics Database (part 8 of 8)
Organism: Mus musculus

- [the compound co-treated with Sodium Cholate] results in increased bile acid biosynthetic process, in Serum (PMID 27394961)
- the compound results in increased bile acid biosynthetic process, in Liver (PMID 28549616)
- the compound results in increased bile acid biosynthetic process, in Gallbladder (PMID 28549616)
- the compound results in increased bile acid biosynthetic process, in Intestine, Small (PMID 28549616)
- [Glyphosate co-treated with 2,4-Dichlorophenoxyacetic Acid co-treated with lard co-treated with the compound co-treated with Dietary Sucrose co-treated with Fructose co-treated with Glucose] results in decreased cell population proliferation, in Kidney Tubules, Epithelial Cells (PMID 37567420)
- [Herbicides co-treated with lard co-treated with the compound co-treated with Dietary Sucrose co-treated with Fructose co-treated with Glucose] results in decreased cell population proliferation, in Kidney Tubules, Epithelial Cells (PMID 37567420)
- [the compound co-treated with Dietary Fats] results in increased cholesterol biosynthetic process, in Serum (PMID 30208301)
- the compound results in increased cholesterol biosynthetic process, in Serum (PMID 30341732)
- the compound results in increased cholesterol biosynthetic process, in Liver (PMID 28549616, 30341732)
- the compound results in increased cholesterol biosynthetic process, in Plasma (PMID 28549616)
- trigonelline inhibits the reaction [[the compound co-treated with Dietary Fats] results in increased cholesterol biosynthetic process], in Serum (PMID 30208301)
- [[Plant Preparations co-treated with the compound] results in increased expression of ABCA1 mRNA] which results in increased cholesterol efflux, in Liver (PMID 23900008)
- [the compound co-treated with Sodium Cholate] results in decreased cholesterol homeostasis, in Liver (PMID 27394961)
- [the compound co-treated with Sodium Cholate] results in decreased cholesterol homeostasis, in Serum (PMID 27394961)
- [[the compound co-treated with Sodium Cholate] results in decreased cholesterol homeostasis] which results in increased abundance of Cholesterol, in Liver (PMID 27394961)
- [[the compound co-treated with Sodium Cholate] results in decreased cholesterol homeostasis] which results in increased abundance of Cholesterol, in Serum (PMID 27394961)
- [Dietary Fats co-treated with the compound] results in decreased cholesterol homeostasis, in Serum (PMID 34601004)
- [[Dietary Fats co-treated with the compound] results in decreased cholesterol homeostasis] which results in increased abundance of Cholesterol, in Serum (PMID 34601004)
- [the compound co-treated with Dietary Fats] affects cholesterol metabolic process, in Serum (PMID 32923658)
- [[the compound co-treated with Dietary Fats] affects cholesterol metabolic process] which results in increased abundance of Cholesterol, in Serum (PMID 32923658)
- [[the compound co-treated with Dietary Fats] affects cholesterol metabolic process] which results in increased abundance of Cholesterol, HDL, in Serum (PMID 32923658)
- [[Dietary Fats co-treated with the compound] affects cholesterol metabolic process] which results in increased abundance of Cholesterol, in Plasma (PMID 26942110)
- [Dietary Fats co-treated with the compound co-treated with Dietary Sucrose co-treated with Fructose] affects cholesterol metabolic process, in Serum (PMID 37271273)
- [[Dietary Fats co-treated with the compound co-treated with Dietary Sucrose co-treated with Fructose] affects cholesterol metabolic process] which results in increased abundance of Cholesterol, in Serum (PMID 37271273)
- [Dietary Fats co-treated with the compound co-treated with Dietary Sucrose co-treated with Fructose co-treated with Ethanol] affects cholesterol metabolic process, in Serum (PMID 37271273)
- [[Dietary Fats co-treated with the compound co-treated with Dietary Sucrose co-treated with Fructose co-treated with Ethanol] affects cholesterol metabolic process] which results in increased abundance of Cholesterol, in Serum (PMID 37271273)
- perfluorooctanoic acid inhibits the reaction [[[Dietary Fats co-treated with the compound] affects cholesterol metabolic process] which results in increased abundance of Cholesterol], in Liver (PMID 26942110)
- perfluorooctanoic acid promotes the reaction [[[Dietary Fats co-treated with the compound] affects cholesterol metabolic process] which results in increased abundance of Cholesterol], in Plasma (PMID 26942110)
- perfluorooctanoic acid promotes the reaction [[[Dietary Fats co-treated with the compound] affects cholesterol metabolic process] which results in increased abundance of Cholesterol], in Ovary (PMID 26942110)
- [Dietary Fats co-treated with the compound co-treated with Dietary Sucrose co-treated with Fructose co-treated with Ethanol] results in increased collagen fibril organization, in Hepatocytes (PMID 37271273)
- [Dietary Fats co-treated with the compound co-treated with Dietary Sucrose co-treated with Fructose] results in increased collagen fibril organization, in Hepatocytes (PMID 37271273)
- [lard co-treated with the compound co-treated with Dietary Sucrose co-treated with Fructose co-treated with Glucose] affects creatinine metabolic process, in Serum (PMID 37567420)
- [[lard co-treated with the compound co-treated with Dietary Sucrose co-treated with Fructose co-treated with Glucose] affects creatinine metabolic process] which results in increased abundance of Creatinine, in Serum (PMID 37567420)
- [the compound co-treated with Sodium Cholate] affects glutathione metabolic process, in Liver (PMID 27394961)
- [[the compound co-treated with Sodium Cholate] affects glutathione metabolic process] which results in increased oxidation of Glutathione, in Liver (PMID 27394961)
- [CCL7 protein results in increased susceptibility to [Dietary Fats co-treated with the compound]] which results in increased glutathione peroxidase activity, in Liver (PMID 23462015)
- [Dietary Fats co-treated with the compound co-treated with Dietary Sucrose co-treated with Fructose co-treated with Ethanol] results in increased hepatic stellate cell activation, in Hepatic Stellate Cells (PMID 37271273)
- [[Dietary Fats co-treated with the compound co-treated with Dietary Sucrose co-treated with Fructose co-treated with Ethanol] results in increased hepatic stellate cell activation] which results in increased expression of ACTA2 protein, in Hepatic Stellate Cells (PMID 37271273)
- [the compound co-treated with Dietary Fats] results in increased L-aspartate:2-oxoglutarate aminotransferase activity, in Serum (PMID 32923658)
- Plant Extracts affects the reaction [[the compound co-treated with Dietary Fats] results in increased L-aspartate:2-oxoglutarate aminotransferase activity], in Serum (PMID 32923658)
- the compound results in increased lipid catabolic process, in Liver (PMID 30341732)
- PPARA protein affects the reaction [the compound results in increased lipid catabolic process], in Liver (PMID 30341732)
- [CCL7 protein results in increased susceptibility to [Dietary Fats co-treated with the compound]] which results in increased lipid droplet, in Liver (PMID 23462015)
- [the compound co-treated with Dietary Fats] results in increased lipid droplet formation, in Liver (PMID 30208301)
- [lard co-treated with the compound co-treated with Dietary Sucrose co-treated with Fructose co-treated with Glucose] results in increased lipid droplet formation, in Kidney Tubules (PMID 37567420)
- trigonelline inhibits the reaction [[the compound co-treated with Dietary Fats] results in increased lipid droplet formation], in Liver (PMID 30208301)
- the compound results in decreased lipid homeostasis, in Plasma (PMID 22771189)
- [the compound results in decreased lipid homeostasis] which results in increased abundance of Cholesterol, in Plasma (PMID 22771189)
- [the compound results in decreased lipid homeostasis] which results in increased abundance of Triglycerides, in Plasma (PMID 22771189)
- [the compound co-treated with Sodium Cholate] results in increased lipid oxidation, in Liver (PMID 27394961)
- [[the compound co-treated with Sodium Cholate] results in increased lipid oxidation] which results in increased abundance of Thiobarbituric Acid Reactive Substances, in Liver (PMID 27394961)
- [Dietary Fats co-treated with the compound co-treated with Dietary Sucrose co-treated with Fructose co-treated with Ethanol] results in increased lipid oxidation, in Liver (PMID 37271273)
- [[Dietary Fats co-treated with the compound co-treated with Dietary Sucrose co-treated with Fructose co-treated with Ethanol] results in increased lipid oxidation] which results in increased abundance of Malondialdehyde, in Liver (PMID 37271273)
- [Dietary Fats co-treated with the compound co-treated with Dietary Sucrose co-treated with Fructose] results in increased lipid oxidation, in Liver (PMID 37271273)
- [[Dietary Fats co-treated with the compound co-treated with Dietary Sucrose co-treated with Fructose] results in increased lipid oxidation] which results in increased abundance of Malondialdehyde, in Liver (PMID 37271273)
- [[APOE protein affects the susceptibility to [the compound co-treated with Dietary Fats]] which affects the susceptibility to JZL 184] which affects macrophage migration, in Sinus of Valsalva (PMID 29813086)
- [Glyphosate co-treated with 2,4-Dichlorophenoxyacetic Acid co-treated with lard co-treated with the compound co-treated with Dietary Sucrose co-treated with Fructose co-treated with Glucose] results in increased macrophage migration, in Kidney (PMID 37567420)
- [Herbicides co-treated with lard co-treated with the compound co-treated with Dietary Sucrose co-treated with Fructose co-treated with Glucose] results in increased macrophage migration, in Kidney (PMID 37567420)
- the compound affects negative regulation of catalase activity, in Liver (PMID 23900008)
- Plant Preparations inhibits the reaction [the compound affects negative regulation of catalase activity], in Liver (PMID 23900008)
- the compound affects negative regulation of superoxide dismutase activity, in Liver (PMID 23900008)
- Plant Preparations inhibits the reaction [the compound affects negative regulation of superoxide dismutase activity], in Liver (PMID 23900008)
- [the compound co-treated with Sodium Cholate] results in increased positive regulation of lipid storage, in Liver (PMID 27394961)
- 14-hydroxydocosahexaenoic acid inhibits the reaction [[Dietary Fats co-treated with the compound] promotes the reaction [Silver Compounds results in increased positive regulation of neutrophil extravasation]], in Lung (PMID 34601004)
- 14-hydroxydocosahexaenoic acid inhibits the reaction [[Silver Compounds results in increased susceptibility to [Dietary Fats co-treated with the compound]] which results in increased positive regulation of neutrophil extravasation], in Lung (PMID 34601004)
- 17-hydroxy-4,7,10,13,15,19-docosahexaenoic acid inhibits the reaction [[Dietary Fats co-treated with the compound] promotes the reaction [Silver Compounds results in increased positive regulation of neutrophil extravasation]], in Lung (PMID 34601004)
- 17-hydroxy-4,7,10,13,15,19-docosahexaenoic acid inhibits the reaction [[Silver Compounds results in increased susceptibility to [Dietary Fats co-treated with the compound]] which results in increased positive regulation of neutrophil extravasation], in Lung (PMID 34601004)
- [Dietary Fats co-treated with the compound] promotes the reaction [Silver Compounds results in increased positive regulation of neutrophil extravasation], in Lung (PMID 34601004)
- [Silver Compounds results in increased susceptibility to [Dietary Fats co-treated with the compound]] which results in increased positive regulation of neutrophil extravasation, in Lung (PMID 34601004)
- [the compound co-treated with Sodium Cholate] results in increased protein oxidation, in Liver (PMID 27394961)
- MET gene mutant form promotes the reaction [[the compound co-treated with Sodium Cholate] results in increased protein oxidation], in Liver (PMID 27394961)
- [APOE gene mutant form results in increased susceptibility to the compound] which results in increased protein poly-ADP-ribosylation, in Aorta (PMID 18093987)
- N-(oxo-5,6-dihydrophenanthridin-2-yl)-N,N-dimethylacetamide hydrochloride inhibits the reaction [[APOE gene mutant form results in increased susceptibility to the compound] which results in increased protein poly-ADP-ribosylation], in Aorta (PMID 18093987)
- PARP1 gene mutant form inhibits the reaction [[APOE gene mutant form results in increased susceptibility to the compound] which results in increased protein poly-ADP-ribosylation], in Aorta (PMID 18093987)
- [Dietary Fats co-treated with the compound] results in decreased regulation of plasma lipoprotein particle levels, in Plasma (PMID 34601004)
- [the compound co-treated with Dietary Fats] results in increased triglyceride biosynthetic process, in Serum (PMID 30208301)
- the compound results in increased triglyceride biosynthetic process, in Liver (PMID 28549616, 30341732)
- the compound results in increased triglyceride biosynthetic process, in Plasma (PMID 28549616)
- PPARA protein affects the reaction [the compound results in increased triglyceride biosynthetic process], in Liver (PMID 30341732)
- [PPARA protein affects the susceptibility to the compound] which affects triglyceride biosynthetic process, in Liver (PMID 30341732)
- trigonelline inhibits the reaction [[the compound co-treated with Dietary Fats] results in increased triglyceride biosynthetic process], in Serum (PMID 30208301)
- [the compound co-treated with Sodium Cholate] results in decreased triglyceride homeostasis, in Liver (PMID 27394961)
- [the compound co-treated with Sodium Cholate] results in decreased triglyceride homeostasis, in Serum (PMID 27394961)
- [[the compound co-treated with Sodium Cholate] results in decreased triglyceride homeostasis] which results in increased abundance of Triglycerides, in Liver (PMID 27394961)
- [[the compound co-treated with Sodium Cholate] results in decreased triglyceride homeostasis] which results in increased abundance of Triglycerides, in Serum (PMID 27394961)
- [the compound co-treated with Dietary Fats] affects triglyceride metabolic process, in Serum (PMID 32923658)
- [[the compound co-treated with Dietary Fats] affects triglyceride metabolic process] which results in decreased abundance of Triglycerides, in Serum (PMID 32923658)
- [Dietary Fats co-treated with the compound co-treated with Dietary Sucrose co-treated with Fructose] affects triglyceride metabolic process, in Serum (PMID 37271273)
- [[Dietary Fats co-treated with the compound co-treated with Dietary Sucrose co-treated with Fructose] affects triglyceride metabolic process] which results in increased abundance of Triglycerides, in Serum (PMID 37271273)
- [Dietary Fats co-treated with the compound co-treated with Dietary Sucrose co-treated with Fructose co-treated with Ethanol] affects triglyceride metabolic process, in Serum (PMID 37271273)
- [[Dietary Fats co-treated with the compound co-treated with Dietary Sucrose co-treated with Fructose co-treated with Ethanol] affects triglyceride metabolic process] which results in increased abundance of Triglycerides, in Serum (PMID 37271273)
- Plant Extracts affects the reaction [[[the compound co-treated with Dietary Fats] affects triglyceride metabolic process] which results in decreased abundance of Triglycerides], in Serum (PMID 32923658)
- 14-hydroxydocosahexaenoic acid inhibits the reaction [[[Dietary Fats co-treated with the compound] results in increased susceptibility to Silver Compounds] which results in increased unsaturated fatty acid metabolic process], in Lung (PMID 34601004)
- 14-hydroxydocosahexaenoic acid inhibits the reaction [[[[Dietary Fats co-treated with the compound] results in increased susceptibility to Silver Compounds] which results in increased unsaturated fatty acid metabolic process] which results in decreased abundance of 14-hydroxydocosahexaenoic acid], in Lung (PMID 34601004)
- 14-hydroxydocosahexaenoic acid inhibits the reaction [[[[Dietary Fats co-treated with the compound] results in increased susceptibility to Silver Compounds] which results in increased unsaturated fatty acid metabolic process] which results in decreased abundance of 17-hydroxy-4,7,10,13,15,19-docosahexaenoic acid], in Lung (PMID 34601004)
- 14-hydroxydocosahexaenoic acid inhibits the reaction [[[[Dietary Fats co-treated with the compound] results in increased susceptibility to Silver Compounds] which results in increased unsaturated fatty acid metabolic process] which results in decreased abundance of Docosahexaenoic Acids], in Lung (PMID 34601004)
- 14-hydroxydocosahexaenoic acid inhibits the reaction [[[[Dietary Fats co-treated with the compound] results in increased susceptibility to Silver Compounds] which results in increased unsaturated fatty acid metabolic process] which results in decreased abundance of resolvin D1], in Lung (PMID 34601004)
- 14-hydroxydocosahexaenoic acid inhibits the reaction [[[[Dietary Fats co-treated with the compound] results in increased susceptibility to Silver Compounds] which results in increased unsaturated fatty acid metabolic process] which results in increased abundance of Arachidonic Acid], in Lung (PMID 34601004)
- 14-hydroxydocosahexaenoic acid inhibits the reaction [[Silver Compounds results in increased susceptibility to [Dietary Fats co-treated with the compound]] which results in increased unsaturated fatty acid metabolic process], in Lung (PMID 34601004)
- 14-hydroxydocosahexaenoic acid inhibits the reaction [[[Silver Compounds results in increased susceptibility to [Dietary Fats co-treated with the compound]] which results in increased unsaturated fatty acid metabolic process] which results in increased abundance of Arachidonic Acid], in Lung (PMID 34601004)
- 14-hydroxydocosahexaenoic acid inhibits the reaction [[[Silver Compounds results in increased susceptibility to [Dietary Fats co-treated with the compound]] which results in increased unsaturated fatty acid metabolic process] which results in increased abundance of Docosahexaenoic Acids], in Lung (PMID 34601004)
- [14-hydroxydocosahexaenoic acid results in increased susceptibility to [Dietary Fats co-treated with the compound]] which results in increased unsaturated fatty acid metabolic process, in Lung (PMID 34601004)
- [[14-hydroxydocosahexaenoic acid results in increased susceptibility to [Dietary Fats co-treated with the compound]] which results in increased unsaturated fatty acid metabolic process] which results in decreased abundance of 17-hydroxy-4,7,10,13,15,19-docosahexaenoic acid, in Lung (PMID 34601004)
- 17-hydroxy-4,7,10,13,15,19-docosahexaenoic acid inhibits the reaction [[[Dietary Fats co-treated with the compound] results in increased susceptibility to Silver Compounds] which results in increased unsaturated fatty acid metabolic process], in Lung (PMID 34601004)
- 17-hydroxy-4,7,10,13,15,19-docosahexaenoic acid inhibits the reaction [[[[Dietary Fats co-treated with the compound] results in increased susceptibility to Silver Compounds] which results in increased unsaturated fatty acid metabolic process] which results in decreased abundance of 17-hydroxy-4,7,10,13,15,19-docosahexaenoic acid], in Lung (PMID 34601004)
- 17-hydroxy-4,7,10,13,15,19-docosahexaenoic acid inhibits the reaction [[[[Dietary Fats co-treated with the compound] results in increased susceptibility to Silver Compounds] which results in increased unsaturated fatty acid metabolic process] which results in decreased abundance of 7,14-dihydroxydocosa-4,8,10,12,16,19-hexaenoic acid], in Lung (PMID 34601004)
- 17-hydroxy-4,7,10,13,15,19-docosahexaenoic acid inhibits the reaction [[[[Dietary Fats co-treated with the compound] results in increased susceptibility to Silver Compounds] which results in increased unsaturated fatty acid metabolic process] which results in decreased abundance of Docosahexaenoic Acids], in Lung (PMID 34601004)
- 17-hydroxy-4,7,10,13,15,19-docosahexaenoic acid inhibits the reaction [[[[Dietary Fats co-treated with the compound] results in increased susceptibility to Silver Compounds] which results in increased unsaturated fatty acid metabolic process] which results in decreased abundance of resolvin D1], in Lung (PMID 34601004)
- 17-hydroxy-4,7,10,13,15,19-docosahexaenoic acid inhibits the reaction [[[[Dietary Fats co-treated with the compound] results in increased susceptibility to Silver Compounds] which results in increased unsaturated fatty acid metabolic process] which results in increased abundance of Arachidonic Acid], in Lung (PMID 34601004)
- 17-hydroxy-4,7,10,13,15,19-docosahexaenoic acid inhibits the reaction [[Silver Compounds results in increased susceptibility to [Dietary Fats co-treated with the compound]] which results in increased unsaturated fatty acid metabolic process], in Lung (PMID 34601004)
- 17-hydroxy-4,7,10,13,15,19-docosahexaenoic acid inhibits the reaction [[[Silver Compounds results in increased susceptibility to [Dietary Fats co-treated with the compound]] which results in increased unsaturated fatty acid metabolic process] which results in decreased abundance of Docosahexaenoic Acids], in Lung (PMID 34601004)
- 17-hydroxy-4,7,10,13,15,19-docosahexaenoic acid inhibits the reaction [[[Silver Compounds results in increased susceptibility to [Dietary Fats co-treated with the compound]] which results in increased unsaturated fatty acid metabolic process] which results in increased abundance of Arachidonic Acid], in Lung (PMID 34601004)
- [17-hydroxy-4,7,10,13,15,19-docosahexaenoic acid results in increased susceptibility to [Dietary Fats co-treated with the compound]] which results in increased unsaturated fatty acid metabolic process, in Lung (PMID 34601004)
- [[17-hydroxy-4,7,10,13,15,19-docosahexaenoic acid results in increased susceptibility to [Dietary Fats co-treated with the compound]] which results in increased unsaturated fatty acid metabolic process] which results in decreased abundance of 7,14-dihydroxydocosa-4,8,10,12,16,19-hexaenoic acid, in Lung (PMID 34601004)
- 18(R)-hydroxyeicosapentaenoic acid inhibits the reaction [[[Dietary Fats co-treated with the compound] results in increased susceptibility to Silver Compounds] which results in increased unsaturated fatty acid metabolic process], in Lung (PMID 34601004)
- 18(R)-hydroxyeicosapentaenoic acid inhibits the reaction [[[[Dietary Fats co-treated with the compound] results in increased susceptibility to Silver Compounds] which results in increased unsaturated fatty acid metabolic process] which results in decreased abundance of 14-hydroxydocosahexaenoic acid], in Lung (PMID 34601004)
- 18(R)-hydroxyeicosapentaenoic acid promotes the reaction [[[Dietary Fats co-treated with the compound] results in increased susceptibility to Silver Compounds] which results in increased unsaturated fatty acid metabolic process], in Lung (PMID 34601004)
- 18(R)-hydroxyeicosapentaenoic acid promotes the reaction [[[[Dietary Fats co-treated with the compound] results in increased susceptibility to Silver Compounds] which results in increased unsaturated fatty acid metabolic process] which results in decreased abundance of 7,14-dihydroxydocosa-4,8,10,12,16,19-hexaenoic acid], in Lung (PMID 34601004)
- [18(R)-hydroxyeicosapentaenoic acid results in increased susceptibility to [Dietary Fats co-treated with the compound]] which results in increased unsaturated fatty acid metabolic process, in Lung (PMID 34601004)
- [[18(R)-hydroxyeicosapentaenoic acid results in increased susceptibility to [Dietary Fats co-treated with the compound]] which results in increased unsaturated fatty acid metabolic process] which results in increased abundance of Eicosapentaenoic Acid, in Lung (PMID 34601004)
- [Dietary Fats co-treated with the compound] inhibits the reaction [[17-hydroxy-4,7,10,13,15,19-docosahexaenoic acid results in increased susceptibility to Silver Compounds] which results in increased unsaturated fatty acid metabolic process], in Lung (PMID 34601004)
- [Dietary Fats co-treated with the compound] inhibits the reaction [[[17-hydroxy-4,7,10,13,15,19-docosahexaenoic acid results in increased susceptibility to Silver Compounds] which results in increased unsaturated fatty acid metabolic process] which results in decreased abundance of Docosahexaenoic Acids], in Lung (PMID 34601004)
- [[Dietary Fats co-treated with the compound] results in increased susceptibility to Silver Compounds] which results in increased unsaturated fatty acid metabolic process, in Lung (PMID 34601004)
- [[[Dietary Fats co-treated with the compound] results in increased susceptibility to Silver Compounds] which results in increased unsaturated fatty acid metabolic process] which results in decreased abundance of 14-hydroxydocosahexaenoic acid, in Lung (PMID 34601004)
- [[[Dietary Fats co-treated with the compound] results in increased susceptibility to Silver Compounds] which results in increased unsaturated fatty acid metabolic process] which results in decreased abundance of 17-hydroxy-4,7,10,13,15,19-docosahexaenoic acid, in Lung (PMID 34601004)
- [[[Dietary Fats co-treated with the compound] results in increased susceptibility to Silver Compounds] which results in increased unsaturated fatty acid metabolic process] which results in decreased abundance of 7,14-dihydroxydocosa-4,8,10,12,16,19-hexaenoic acid, in Lung (PMID 34601004)
- [[[Dietary Fats co-treated with the compound] results in increased susceptibility to Silver Compounds] which results in increased unsaturated fatty acid metabolic process] which results in decreased abundance of Docosahexaenoic Acids, in Lung (PMID 34601004)
- [[[Dietary Fats co-treated with the compound] results in increased susceptibility to Silver Compounds] which results in increased unsaturated fatty acid metabolic process] which results in decreased abundance of resolvin D1, in Lung (PMID 34601004)
- [[[Dietary Fats co-treated with the compound] results in increased susceptibility to Silver Compounds] which results in increased unsaturated fatty acid metabolic process] which results in increased abundance of Arachidonic Acid, in Lung (PMID 34601004)
- [Silver Compounds results in increased susceptibility to [Dietary Fats co-treated with the compound]] which results in increased unsaturated fatty acid metabolic process, in Lung (PMID 34601004)
- [[Silver Compounds results in increased susceptibility to [Dietary Fats co-treated with the compound]] which results in increased unsaturated fatty acid metabolic process] which results in decreased abundance of 17-hydroxy-4,7,10,13,15,19-docosahexaenoic acid, in Lung (PMID 34601004)
- [[Silver Compounds results in increased susceptibility to [Dietary Fats co-treated with the compound]] which results in increased unsaturated fatty acid metabolic process] which results in decreased abundance of 7,14-dihydroxydocosa-4,8,10,12,16,19-hexaenoic acid, in Lung (PMID 34601004)
- [[Silver Compounds results in increased susceptibility to [Dietary Fats co-treated with the compound]] which results in increased unsaturated fatty acid metabolic process] which results in decreased abundance of Docosahexaenoic Acids, in Lung (PMID 34601004)
- [[Silver Compounds results in increased susceptibility to [Dietary Fats co-treated with the compound]] which results in increased unsaturated fatty acid metabolic process] which results in decreased abundance of resolvin D1, in Lung (PMID 34601004)
- [[Silver Compounds results in increased susceptibility to [Dietary Fats co-treated with the compound]] which results in increased unsaturated fatty acid metabolic process] which results in increased abundance of Arachidonic Acid, in Lung (PMID 34601004)

Compound: Cholesterol, Dietary (MeSH D002791)
